MNXR103050: Pantothenate kinase

Reaction: (R)-pantothenate + ATP = H(+) + ADP + (R)-4'-phosphopantothenate
Mass and charge balanced.
Compounds:
- (R)-pantothenate (MNXM1371612; chebi:29032), C9H16NO5, charge -1, SMILES CC(C)(CO)[C@@H](O)C(=O)NCCC(=O)[O-]
- ATP (MNXM3; chebi:30616), C10H12N5O13P3, charge -4, SMILES NC1=NC=NC2=C1N=CN2[C@@H]1O[C@H](COP(=O)([O-])OP(=O)([O-])OP(=O)([O-])[O-])[C@@H](O)[C@H]1O
- H(+) (MNXM1; mnx:PROTON), H, charge 1, SMILES [H+]
- ADP (MNXM40333; chebi:456216), C10H12N5O10P2, charge -3, SMILES NC1=NC=NC2=C1N=CN2[C@@H]1O[C@H](COP(=O)([O-])OP(=O)([O-])[O-])[C@@H](O)[C@H]1O
- (R)-4'-phosphopantothenate (MNXM735771; chebi:10986), C9H15NO8P, charge -3, SMILES CC(C)(COP(=O)([O-])[O-])[C@@H](O)C(=O)NCCC(=O)[O-]
EC numbers: 2.7.1.33 (pantothenate kinase)

The same reaction in each source database:
- BiGG PNTK (Pantothenate kinase): D-4'-Phosphopantothenate + ADP C10H12N5O10P2 + H+ = ATP C10H12N5O13P3 + (R)-Pantothenate
- BiGG PNTK_1 (Pantothenate kinase): D-4'-Phosphopantothenate + ADP C10H12N5O10P2 = ATP C10H12N5O13P3 + (R)-Pantothenate
- BiGG PNTKm (Pantothenate kinase (mitochondrial)): ADP C10H12N5O10P2 + H+ + D-4'-Phosphopantothenate = ATP C10H12N5O13P3 + (R)-Pantothenate
- KEGG R03018 (ATP:pantothenate 4'-phosphotransferase): ATP + Pantothenate <=> ADP + D-4'-Phosphopantothenate
- MetaCyc PANTOTHENATE-KIN-RXN (type III pantothenate kinase): (R)-pantothenate + ATP => H+ + (R)-4'-phosphopantothenate + ADP
- Rhea 16373: (R)-pantothenate + ATP = (R)-4'-phosphopantothenate + ADP + H(+)
- SABIO-RK 2868: ATP + (R)-Pantothenate = ADP + D-4'-Phosphopantothenate
- ModelSEED rxn12510 (ATP:pantothenate 4'-phosphotransferase; ATP:(R)-pantothenate 4'-phosphotransferase; D-pantothenate kinase; R03018; pantothenate kinase; pantothenate kinase (phosphorylating); pantothenic acid kinase): ATP + PAN = ADP + H+ + 4-phosphopantothenate
- VMH PNTK: ATP + (R)-Pantothenate => h + ADP + D-4-Phosphopantothenate
- VMH PNTKm: ATP + (R)-Pantothenate => h + ADP + D-4-Phosphopantothenate
